Curated chemical-gene interactions, Comparative Toxicogenomics Database
Organism: Cricetinae

The compound deficiency results in increased expression of mRNA:
- SLC30A1 (PMID 15041749)

The compound results in increased expression of mRNA:
- SLC30A1 (PMID 15041749)

Interactions in context:
- SLC30A1 gene mutant form results in increased susceptibility to the compound (PMID 15041749)

Compound: Zinc (MeSH D015032)
